Curated chemical-gene interactions, Comparative Toxicogenomics Database (part 3 of 5)
Organism: Boreogadus saida

- [the compound co-treated with Ethinyl Estradiol] results in decreased expression of IDUA mRNA (PMID 34015484)
- [the compound co-treated with Ethinyl Estradiol] results in increased expression of IFFO1 mRNA (PMID 34015484)
- [the compound co-treated with Ethinyl Estradiol] results in decreased expression of IFT172 mRNA (PMID 34015484)
- [the compound co-treated with Ethinyl Estradiol] results in decreased expression of IFT52 mRNA (PMID 34015484)
- [the compound co-treated with Ethinyl Estradiol] results in decreased expression of IFT80 mRNA (PMID 34015484)
- [the compound co-treated with Ethinyl Estradiol] results in increased expression of IGF1 mRNA (PMID 34015484)
- [the compound co-treated with Ethinyl Estradiol] results in decreased expression of IGFBP1 mRNA (PMID 34015484)
- [the compound co-treated with Ethinyl Estradiol] results in decreased expression of IGFBP2 mRNA (PMID 34015484)
- [the compound co-treated with Ethinyl Estradiol] results in decreased expression of IGFN1 mRNA (PMID 34015484)
- [the compound co-treated with Ethinyl Estradiol] results in increased expression of IGSF21 mRNA (PMID 34015484)
- [the compound co-treated with Ethinyl Estradiol] results in decreased expression of IHH mRNA (PMID 34015484)
- [the compound co-treated with Ethinyl Estradiol] results in decreased expression of IKZF2 mRNA (PMID 34015484)
- [the compound co-treated with Ethinyl Estradiol] results in increased expression of IKZF4 mRNA (PMID 34015484)
- [the compound co-treated with Ethinyl Estradiol] results in decreased expression of IL12RB2 mRNA (PMID 34015484)
- [the compound co-treated with Ethinyl Estradiol] results in decreased expression of IL17RA mRNA (PMID 34015484)
- [the compound co-treated with Ethinyl Estradiol] results in decreased expression of IL17RD mRNA (PMID 34015484)
- [the compound co-treated with Ethinyl Estradiol] results in increased expression of IL18R1 mRNA (PMID 34015484)
- [the compound co-treated with Ethinyl Estradiol] results in decreased expression of IL21R mRNA (PMID 34015484)
- [the compound co-treated with Ethinyl Estradiol] results in decreased expression of ILDR2 mRNA (PMID 34015484)
- [the compound co-treated with Ethinyl Estradiol] results in decreased expression of INHBE mRNA (PMID 34015484)
- [the compound co-treated with Ethinyl Estradiol] results in decreased expression of INPP5D mRNA (PMID 34015484)
- [the compound co-treated with Ethinyl Estradiol] results in increased expression of INPP5J mRNA (PMID 34015484)
- [the compound co-treated with Ethinyl Estradiol] results in decreased expression of INSR mRNA (PMID 34015484)
- [the compound co-treated with Ethinyl Estradiol] results in decreased expression of IQCE mRNA (PMID 34015484)
- [the compound co-treated with Ethinyl Estradiol] results in decreased expression of IQGAP3 mRNA (PMID 34015484)
- [the compound co-treated with Ethinyl Estradiol] results in increased expression of IQSEC3 mRNA (PMID 34015484)
- [the compound co-treated with Ethinyl Estradiol] results in decreased expression of IRF2BP2 mRNA (PMID 34015484)
- [the compound co-treated with Ethinyl Estradiol] results in increased expression of ISG15 mRNA (PMID 34015484)
- [the compound co-treated with Ethinyl Estradiol] results in increased expression of ITGA2 mRNA (PMID 34015484)
- [the compound co-treated with Ethinyl Estradiol] results in decreased expression of ITGA6 mRNA (PMID 34015484)
- [the compound co-treated with Ethinyl Estradiol] results in decreased expression of ITGA9 mRNA (PMID 34015484)
- [the compound co-treated with Ethinyl Estradiol] results in decreased expression of ITGAM mRNA (PMID 34015484)
- [the compound co-treated with Ethinyl Estradiol] results in increased expression of ITGB4 mRNA (PMID 34015484)
- [the compound co-treated with Ethinyl Estradiol] results in increased expression of ITGB8 mRNA (PMID 34015484)
- [the compound co-treated with Ethinyl Estradiol] results in increased expression of ITM2C mRNA (PMID 34015484)
- [the compound co-treated with Ethinyl Estradiol] results in decreased expression of ITPKA mRNA (PMID 34015484)
- [the compound co-treated with Ethinyl Estradiol] results in decreased expression of ITPKB mRNA (PMID 34015484)
- [the compound co-treated with Ethinyl Estradiol] results in decreased expression of ITSN2 mRNA (PMID 34015484)
- [the compound co-treated with Ethinyl Estradiol] results in decreased expression of JAM3 mRNA (PMID 34015484)
- [the compound co-treated with Ethinyl Estradiol] results in decreased expression of JMY mRNA (PMID 34015484)
- [the compound co-treated with Ethinyl Estradiol] results in decreased expression of JOSD2 mRNA (PMID 34015484)
- [the compound co-treated with Ethinyl Estradiol] results in increased expression of KALRN mRNA (PMID 34015484)
- [the compound co-treated with Ethinyl Estradiol] results in decreased expression of KANK1 mRNA (PMID 34015484)
- [the compound co-treated with Ethinyl Estradiol] results in decreased expression of KCNAB1 mRNA (PMID 34015484)
- [the compound co-treated with Ethinyl Estradiol] results in increased expression of KCNG4 mRNA (PMID 34015484)
- [the compound co-treated with Ethinyl Estradiol] results in increased expression of KCNH5 mRNA (PMID 34015484)
- [the compound co-treated with Ethinyl Estradiol] results in increased expression of KCNJ2 mRNA (PMID 34015484)
- [the compound co-treated with Ethinyl Estradiol] results in increased expression of KCNK15 mRNA (PMID 34015484)
- [the compound co-treated with Ethinyl Estradiol] results in decreased expression of KCNK6 mRNA (PMID 34015484)
- [the compound co-treated with Ethinyl Estradiol] results in decreased expression of KCNMA1 mRNA (PMID 34015484)
- [the compound co-treated with Ethinyl Estradiol] results in increased expression of KCNN4 mRNA (PMID 34015484)
- [the compound co-treated with Ethinyl Estradiol] results in increased expression of KCNT1 mRNA (PMID 34015484)
- [the compound co-treated with Ethinyl Estradiol] results in increased expression of KCP mRNA (PMID 34015484)
- [the compound co-treated with Ethinyl Estradiol] results in increased expression of KDM6B mRNA (PMID 34015484)
- [the compound co-treated with Ethinyl Estradiol] results in decreased expression of KIAA1755 mRNA (PMID 34015484)
- [the compound co-treated with Ethinyl Estradiol] results in increased expression of KIF26B mRNA (PMID 34015484)
- [the compound co-treated with Ethinyl Estradiol] results in increased expression of KIRREL3 mRNA (PMID 34015484)
- [the compound co-treated with Ethinyl Estradiol] results in decreased expression of KIT mRNA (PMID 34015484)
- [the compound co-treated with Ethinyl Estradiol] results in increased expression of KLB mRNA (PMID 34015484)
- [the compound co-treated with Ethinyl Estradiol] results in increased expression of KLF2 mRNA (PMID 34015484)
- [the compound co-treated with Ethinyl Estradiol] results in increased expression of KLF9 mRNA (PMID 34015484)
- [the compound co-treated with Ethinyl Estradiol] results in decreased expression of KLHL17 mRNA (PMID 34015484)
- [the compound co-treated with Ethinyl Estradiol] results in decreased expression of KLHL25 mRNA (PMID 34015484)
- [the compound co-treated with Ethinyl Estradiol] results in increased expression of KLHL30 mRNA (PMID 34015484)
- [the compound co-treated with Ethinyl Estradiol] results in decreased expression of KLHL4 mRNA (PMID 34015484)
- [the compound co-treated with Ethinyl Estradiol] results in increased expression of KMT5A mRNA (PMID 34015484)
- [the compound co-treated with Ethinyl Estradiol] results in decreased expression of KMT5C mRNA (PMID 34015484)
- [the compound co-treated with Ethinyl Estradiol] results in decreased expression of KNDC1 mRNA (PMID 34015484)
- [the compound co-treated with Ethinyl Estradiol] results in increased expression of KREMEN1 mRNA (PMID 34015484)
- [the compound co-treated with Ethinyl Estradiol] results in increased expression of KRT33B mRNA (PMID 34015484)
- [the compound co-treated with Ethinyl Estradiol] results in decreased expression of KRT76 mRNA (PMID 34015484)
- [the compound co-treated with Ethinyl Estradiol] results in decreased expression of KSR1 mRNA (PMID 34015484)
- [the compound co-treated with Ethinyl Estradiol] results in decreased expression of L3MBTL2 mRNA (PMID 34015484)
- [the compound co-treated with Ethinyl Estradiol] results in increased expression of LAMA2 mRNA (PMID 34015484)
- [the compound co-treated with Ethinyl Estradiol] results in decreased expression of LAMA3 mRNA (PMID 34015484)
- [the compound co-treated with Ethinyl Estradiol] results in decreased expression of LAMB4 mRNA (PMID 34015484)
- [the compound co-treated with Ethinyl Estradiol] results in increased expression of LAP3 mRNA (PMID 34015484)
- [the compound co-treated with Ethinyl Estradiol] results in decreased expression of LCAT mRNA (PMID 34015484)
- [the compound co-treated with Ethinyl Estradiol] results in decreased expression of LDLR mRNA (PMID 34015484)
- [the compound co-treated with Ethinyl Estradiol] results in decreased expression of LDLRAP1 mRNA (PMID 34015484)
- [the compound co-treated with Ethinyl Estradiol] results in decreased expression of LFNG mRNA (PMID 34015484)
- [the compound co-treated with Ethinyl Estradiol] results in decreased expression of LGALS3BP mRNA (PMID 34015484)
- [the compound co-treated with Ethinyl Estradiol] results in decreased expression of LIPE mRNA (PMID 34015484)
- [the compound co-treated with Ethinyl Estradiol] results in increased expression of LIPG mRNA (PMID 34015484)
- [the compound co-treated with Ethinyl Estradiol] results in decreased expression of LLGL1 mRNA (PMID 34015484)
- [the compound co-treated with Ethinyl Estradiol] results in decreased expression of LMBR1 mRNA (PMID 34015484)
- [the compound co-treated with Ethinyl Estradiol] results in increased expression of LMCD1 mRNA (PMID 34015484)
- [the compound co-treated with Ethinyl Estradiol] results in decreased expression of LMO7 mRNA (PMID 34015484)
- [the compound co-treated with Ethinyl Estradiol] results in increased expression of LMX1A mRNA (PMID 34015484)
- [the compound co-treated with Ethinyl Estradiol] results in decreased expression of LONP2 mRNA (PMID 34015484)
- [the compound co-treated with Ethinyl Estradiol] results in decreased expression of LOXHD1 mRNA (PMID 34015484)
- [the compound co-treated with Ethinyl Estradiol] results in increased expression of LOXL2 mRNA (PMID 34015484)
- [the compound co-treated with Ethinyl Estradiol] results in increased expression of LPAR3 mRNA (PMID 34015484)
- [the compound co-treated with Ethinyl Estradiol] results in decreased expression of LPL mRNA (PMID 34015484)
- [the compound co-treated with Ethinyl Estradiol] results in increased expression of LRFN5 mRNA (PMID 34015484)
- [the compound co-treated with Ethinyl Estradiol] results in decreased expression of LRIG3 mRNA (PMID 34015484)
- [the compound co-treated with Ethinyl Estradiol] results in increased expression of LRP2 mRNA (PMID 34015484)
- [the compound co-treated with Ethinyl Estradiol] results in increased expression of LRP4 mRNA (PMID 34015484)
- [the compound co-treated with Ethinyl Estradiol] results in increased expression of LRP5L mRNA (PMID 34015484)
- [the compound co-treated with Ethinyl Estradiol] results in increased expression of LRRC20 mRNA (PMID 34015484)
- [the compound co-treated with Ethinyl Estradiol] results in increased expression of LRRC32 mRNA (PMID 34015484)
- [the compound co-treated with Ethinyl Estradiol] results in increased expression of LRRN3 mRNA (PMID 34015484)
- [the compound co-treated with Ethinyl Estradiol] results in decreased expression of LSM11 mRNA (PMID 34015484)
- [the compound co-treated with Ethinyl Estradiol] results in decreased expression of LTBP3 mRNA (PMID 34015484)
- [the compound co-treated with Ethinyl Estradiol] results in increased expression of LUZP1 mRNA (PMID 34015484)
- [the compound co-treated with Ethinyl Estradiol] results in decreased expression of LY75 mRNA (PMID 34015484)
- [the compound co-treated with Ethinyl Estradiol] results in decreased expression of MACO1 mRNA (PMID 34015484)
- [the compound co-treated with Ethinyl Estradiol] results in increased expression of MAG mRNA (PMID 34015484)
- [the compound co-treated with Ethinyl Estradiol] results in decreased expression of MAL2 mRNA (PMID 34015484)
- [the compound co-treated with Ethinyl Estradiol] results in increased expression of MAMDC4 mRNA (PMID 34015484)
- [the compound co-treated with Ethinyl Estradiol] results in increased expression of MAML1 mRNA (PMID 34015484)
- [the compound co-treated with Ethinyl Estradiol] results in increased expression of MAP1A mRNA (PMID 34015484)
- [the compound co-treated with Ethinyl Estradiol] results in increased expression of MAP3K10 mRNA (PMID 34015484)
- [the compound co-treated with Ethinyl Estradiol] results in decreased expression of MAP3K15 mRNA (PMID 34015484)
- [the compound co-treated with Ethinyl Estradiol] results in increased expression of MAP3K5 mRNA (PMID 34015484)
- [the compound co-treated with Ethinyl Estradiol] results in decreased expression of MAP3K6 mRNA (PMID 34015484)
- [the compound co-treated with Ethinyl Estradiol] results in decreased expression of MAP4K1 mRNA (PMID 34015484)
- [the compound co-treated with Ethinyl Estradiol] results in decreased expression of MAP4K5 mRNA (PMID 34015484)
- [the compound co-treated with Ethinyl Estradiol] results in decreased expression of MAP7D1 mRNA (PMID 34015484)
- [the compound co-treated with Ethinyl Estradiol] results in increased expression of MAPK8IP1 mRNA (PMID 34015484)
- [the compound co-treated with Ethinyl Estradiol] results in decreased expression of MAPK8IP3 mRNA (PMID 34015484)
- [the compound co-treated with Ethinyl Estradiol] affects the expression of MAPKAPK3 mRNA (PMID 34015484)
- [the compound co-treated with Ethinyl Estradiol] results in increased expression of MARCKSL1 mRNA (PMID 34015484)
- [the compound co-treated with Ethinyl Estradiol] results in decreased expression of MARVELD3 mRNA (PMID 34015484)
- [the compound co-treated with Ethinyl Estradiol] results in decreased expression of MAST4 mRNA (PMID 34015484)
- [the compound co-treated with Ethinyl Estradiol] results in decreased expression of MAT1A mRNA (PMID 34015484)
- [the compound co-treated with Ethinyl Estradiol] results in increased expression of MATN3 mRNA (PMID 34015484)
- [the compound co-treated with Ethinyl Estradiol] results in decreased expression of MBNL1 mRNA (PMID 34015484)
- [the compound co-treated with Ethinyl Estradiol] results in decreased expression of MBNL3 mRNA (PMID 34015484)
- [the compound co-treated with Ethinyl Estradiol] results in increased expression of MBOAT2 mRNA (PMID 34015484)
- [the compound co-treated with Ethinyl Estradiol] results in decreased expression of MC4R mRNA (PMID 34015484)
- [the compound co-treated with Ethinyl Estradiol] results in decreased expression of MCAM mRNA (PMID 34015484)
- [the compound co-treated with Ethinyl Estradiol] results in decreased expression of MCCC1 mRNA (PMID 34015484)
- [the compound co-treated with Ethinyl Estradiol] results in decreased expression of MCM9 mRNA (PMID 34015484)
- [the compound co-treated with Ethinyl Estradiol] results in decreased expression of MCTP2 mRNA (PMID 34015484)
- [the compound co-treated with Ethinyl Estradiol] results in increased expression of MCU mRNA (PMID 34015484)
- [the compound co-treated with Ethinyl Estradiol] results in increased expression of MDN1 mRNA (PMID 34015484)
- [the compound co-treated with Ethinyl Estradiol] results in decreased expression of ME1 mRNA (PMID 34015484)
- [the compound co-treated with Ethinyl Estradiol] results in increased expression of MED19 mRNA (PMID 34015484)
- [the compound co-treated with Ethinyl Estradiol] results in decreased expression of MED30 mRNA (PMID 34015484)
- [the compound co-treated with Ethinyl Estradiol] results in increased expression of MEIOB mRNA (PMID 34015484)
- [the compound co-treated with Ethinyl Estradiol] affects the expression of METRNL mRNA (PMID 34015484)
- [the compound co-treated with Ethinyl Estradiol] results in decreased expression of METTL24 mRNA (PMID 34015484)
- [the compound co-treated with Ethinyl Estradiol] results in increased expression of MEX3A mRNA (PMID 34015484)
- [the compound co-treated with Ethinyl Estradiol] results in decreased expression of MFF mRNA (PMID 34015484)
- [the compound co-treated with Ethinyl Estradiol] results in decreased expression of MFGE8 mRNA (PMID 34015484)
- [the compound co-treated with Ethinyl Estradiol] results in decreased expression of MFHAS1 mRNA (PMID 34015484)
- [the compound co-treated with Ethinyl Estradiol] results in decreased expression of MFN1 mRNA (PMID 34015484)
- [the compound co-treated with Ethinyl Estradiol] results in decreased expression of MIA2 mRNA (PMID 34015484)
- [the compound co-treated with Ethinyl Estradiol] results in decreased expression of MICALL1 mRNA (PMID 34015484)
- [the compound co-treated with Ethinyl Estradiol] results in increased expression of MID1 mRNA (PMID 34015484)
- [the compound co-treated with Ethinyl Estradiol] results in increased expression of MIOX mRNA (PMID 34015484)
- [the compound co-treated with Ethinyl Estradiol] results in increased expression of MIS18BP1 mRNA (PMID 34015484)
- [the compound co-treated with Ethinyl Estradiol] results in increased expression of MKL2 mRNA (PMID 34015484)
- [the compound co-treated with Ethinyl Estradiol] results in decreased expression of MKNK2 mRNA (PMID 34015484)
- [the compound co-treated with Ethinyl Estradiol] results in increased expression of MKX mRNA (PMID 34015484)
- [the compound co-treated with Ethinyl Estradiol] results in decreased expression of MLF1 mRNA (PMID 34015484)
- [the compound co-treated with Ethinyl Estradiol] results in decreased expression of MLH1 mRNA (PMID 34015484)
- [the compound co-treated with Ethinyl Estradiol] results in decreased expression of MLXIPL mRNA (PMID 34015484)
- [the compound co-treated with Ethinyl Estradiol] results in increased expression of MMD2 mRNA (PMID 34015484)
- [the compound co-treated with Ethinyl Estradiol] results in decreased expression of MOB3C mRNA (PMID 34015484)
- [the compound co-treated with Ethinyl Estradiol] results in decreased expression of MOBP mRNA (PMID 34015484)
- [the compound co-treated with Ethinyl Estradiol] results in decreased expression of MOCOS mRNA (PMID 34015484)
- [the compound co-treated with Ethinyl Estradiol] results in decreased expression of MOGAT3 mRNA (PMID 34015484)
- [the compound co-treated with Ethinyl Estradiol] results in decreased expression of MORC3 mRNA (PMID 34015484)
- [the compound co-treated with Ethinyl Estradiol] results in decreased expression of MPDU1 mRNA (PMID 34015484)
- [the compound co-treated with Ethinyl Estradiol] results in decreased expression of MPDZ mRNA (PMID 34015484)
- [the compound co-treated with Ethinyl Estradiol] results in decreased expression of MPG mRNA (PMID 34015484)
- [the compound co-treated with Ethinyl Estradiol] results in decreased expression of MPP1 mRNA (PMID 34015484)
- [the compound co-treated with Ethinyl Estradiol] results in decreased expression of MPP2 mRNA (PMID 34015484)
- [the compound co-treated with Ethinyl Estradiol] results in decreased expression of MRAS mRNA (PMID 34015484)
- [the compound co-treated with Ethinyl Estradiol] results in decreased expression of MRC1 mRNA (PMID 34015484)
- [the compound co-treated with Ethinyl Estradiol] results in increased expression of MRPS18A mRNA (PMID 34015484)
- [the compound co-treated with Ethinyl Estradiol] results in increased expression of MRPS31 mRNA (PMID 34015484)
- [the compound co-treated with Ethinyl Estradiol] results in decreased expression of MRS2 mRNA (PMID 34015484)
- [the compound co-treated with Ethinyl Estradiol] results in increased expression of MRVI1 mRNA (PMID 34015484)
- [the compound co-treated with Ethinyl Estradiol] results in increased expression of MSI1 mRNA (PMID 34015484)
- [the compound co-treated with Ethinyl Estradiol] results in increased expression of MSMO1 mRNA (PMID 34015484)
- [the compound co-treated with Ethinyl Estradiol] results in decreased expression of MSRB2 mRNA (PMID 34015484)
- [the compound co-treated with Ethinyl Estradiol] results in decreased expression of MTA1 mRNA (PMID 34015484)
- [the compound co-treated with Ethinyl Estradiol] results in increased expression of MTCL1 mRNA (PMID 34015484)
- [the compound co-treated with Ethinyl Estradiol] results in increased expression of MTIF2 mRNA (PMID 34015484)
- [the compound co-treated with Ethinyl Estradiol] results in decreased expression of MTMR7 mRNA (PMID 34015484)
- [the compound co-treated with Ethinyl Estradiol] results in increased expression of MTRF1L mRNA (PMID 34015484)
- [the compound co-treated with Ethinyl Estradiol] results in increased expression of MTUS2 mRNA (PMID 34015484)
- [the compound co-treated with Ethinyl Estradiol] results in increased expression of MVD mRNA (PMID 34015484)
- [the compound co-treated with Ethinyl Estradiol] results in increased expression of MVK mRNA (PMID 34015484)
- [the compound co-treated with Ethinyl Estradiol] results in increased expression of MXD4 mRNA (PMID 34015484)
- [the compound co-treated with Ethinyl Estradiol] results in decreased expression of MXRA7 mRNA (PMID 34015484)
- [the compound co-treated with Ethinyl Estradiol] results in increased expression of MYBPH mRNA (PMID 34015484)
- [the compound co-treated with Ethinyl Estradiol] results in decreased expression of MYCT1 mRNA (PMID 34015484)
- [the compound co-treated with Ethinyl Estradiol] results in increased expression of MYH6 mRNA (PMID 34015484)
- [the compound co-treated with Ethinyl Estradiol] results in increased expression of MYNN mRNA (PMID 34015484)
- [the compound co-treated with Ethinyl Estradiol] results in decreased expression of MYO10 mRNA (PMID 34015484)
- [the compound co-treated with Ethinyl Estradiol] results in increased expression of MYO15B mRNA (PMID 34015484)
- [the compound co-treated with Ethinyl Estradiol] results in decreased expression of MYO1C mRNA (PMID 34015484)
- [the compound co-treated with Ethinyl Estradiol] results in decreased expression of MYO3B mRNA (PMID 34015484)
- [the compound co-treated with Ethinyl Estradiol] results in increased expression of MYO7B mRNA (PMID 34015484)
- [the compound co-treated with Ethinyl Estradiol] results in decreased expression of MYOC mRNA (PMID 34015484)
- [the compound co-treated with Ethinyl Estradiol] results in increased expression of NAB1 mRNA (PMID 34015484)
- [the compound co-treated with Ethinyl Estradiol] results in decreased expression of NACC2 mRNA (PMID 34015484)
- [the compound co-treated with Ethinyl Estradiol] results in decreased expression of NADK2 mRNA (PMID 34015484)
- [the compound co-treated with Ethinyl Estradiol] results in decreased expression of NAGPA mRNA (PMID 34015484)
- [the compound co-treated with Ethinyl Estradiol] results in increased expression of NANOS3 mRNA (PMID 34015484)
- [the compound co-treated with Ethinyl Estradiol] results in decreased expression of NAPSA mRNA (PMID 34015484)
- [the compound co-treated with Ethinyl Estradiol] results in increased expression of NAT14 mRNA (PMID 34015484)
- [the compound co-treated with Ethinyl Estradiol] results in decreased expression of NBN mRNA (PMID 34015484)
- [the compound co-treated with Ethinyl Estradiol] results in decreased expression of NBR1 mRNA (PMID 34015484)
- [the compound co-treated with Ethinyl Estradiol] results in decreased expression of NCKIPSD mRNA (PMID 34015484)
- [the compound co-treated with Ethinyl Estradiol] results in increased expression of NEB mRNA (PMID 34015484)
- [the compound co-treated with Ethinyl Estradiol] results in decreased expression of NENF mRNA (PMID 34015484)
- [the compound co-treated with Ethinyl Estradiol] results in decreased expression of NEU3 mRNA (PMID 34015484)
- [the compound co-treated with Ethinyl Estradiol] results in increased expression of NEURL1 mRNA (PMID 34015484)
- [the compound co-treated with Ethinyl Estradiol] results in decreased expression of NEURL3 mRNA (PMID 34015484)
- [the compound co-treated with Ethinyl Estradiol] results in increased expression of NFASC mRNA (PMID 34015484)
- [the compound co-treated with Ethinyl Estradiol] results in decreased expression of NFAT5 mRNA (PMID 34015484)
- [the compound co-treated with Ethinyl Estradiol] results in increased expression of NFE2L1 mRNA (PMID 34015484)
- [the compound co-treated with Ethinyl Estradiol] results in increased expression of NFKBIA mRNA (PMID 34015484)
- [the compound co-treated with Ethinyl Estradiol] results in decreased expression of NINL mRNA (PMID 34015484)
- [the compound co-treated with Ethinyl Estradiol] results in decreased expression of NIPAL4 mRNA (PMID 34015484)
- [the compound co-treated with Ethinyl Estradiol] results in decreased expression of NIT1 mRNA (PMID 34015484)
- [the compound co-treated with Ethinyl Estradiol] results in decreased expression of NKIRAS1 mRNA (PMID 34015484)
- [the compound co-treated with Ethinyl Estradiol] results in increased expression of NNT mRNA (PMID 34015484)
- [the compound co-treated with Ethinyl Estradiol] results in decreased expression of NOS1AP mRNA (PMID 34015484)
- [the compound co-treated with Ethinyl Estradiol] results in decreased expression of NPAT mRNA (PMID 34015484)
- [the compound co-treated with Ethinyl Estradiol] results in decreased expression of NPHP3-ACAD11 mRNA (PMID 34015484)
- [the compound co-treated with Ethinyl Estradiol] results in decreased expression of NPPC mRNA (PMID 34015484)
- [the compound co-treated with Ethinyl Estradiol] results in increased expression of NPTN mRNA (PMID 34015484)
- [the compound co-treated with Ethinyl Estradiol] results in decreased expression of NR0B2 mRNA (PMID 34015484)
- [the compound co-treated with Ethinyl Estradiol] results in decreased expression of NR1H4 mRNA (PMID 34015484)
- [the compound co-treated with Ethinyl Estradiol] results in increased expression of NRAP mRNA (PMID 34015484)
- [the compound co-treated with Ethinyl Estradiol] results in increased expression of NRM mRNA (PMID 34015484)
- [the compound co-treated with Ethinyl Estradiol] results in decreased expression of NRP1 mRNA (PMID 34015484)
- [the compound co-treated with Ethinyl Estradiol] results in increased expression of NSDHL mRNA (PMID 34015484)
- [the compound co-treated with Ethinyl Estradiol] results in increased expression of NTN4 mRNA (PMID 34015484)
- [the compound co-treated with Ethinyl Estradiol] results in decreased expression of NTNG1 mRNA (PMID 34015484)
- [the compound co-treated with Ethinyl Estradiol] results in increased expression of NUAK2 mRNA (PMID 34015484)
- [the compound co-treated with Ethinyl Estradiol] results in decreased expression of NUPR1 mRNA (PMID 34015484)
- [the compound co-treated with Ethinyl Estradiol] results in decreased expression of NXNL2 mRNA (PMID 34015484)

Compound: Benzo(a)pyrene (MeSH D001564)
